(8R)-6-chloro-2,4-dihydroxy-8-methyl isoindolinone + O-acetyl-L-homoserine = O-chloroisoindolinone-L-homoserine + acetate
Rhea reaction RHEA:85763

Left side:
- (8R)-6-chloro-2,4-dihydroxy-8-methyl isoindolinone [(8R)-6-chloro-2,4-dihydroxy-8-methyl isoindolinone(1−)]: CHEBI:234542; formula C9H7ClNO3, charge -1; SMILES C[C@H]1NC(=O)c2c(O)cc([O-])c(Cl)c21
- O-acetyl-L-homoserine [O-acetyl-L-homoserine zwitterion]: CHEBI:57716; formula C6H11NO4, charge 0; SMILES CC(=O)OCC[C@H]([NH3+])C(=O)[O-]
Right side:
- O-chloroisoindolinone-L-homoserine [O-chloroisoindolinone-L-homoserine zwitterion]: CHEBI:234543; formula C13H15ClN2O5, charge 0; SMILES C[C@H]1NC(=O)c2c(OCC[C@H]([NH3+])C(=O)[O-])cc(O)c(Cl)c21
- acetate: CHEBI:30089; formula C2H3O2, charge -1; SMILES CC(=O)[O-]
Reaction SMILES (left to right): C[C@H]1NC(=O)C2=C(O)/C=C([O-])/C(Cl)=C\21.CC(=O)OCC[C@H]([NH3+])C(=O)[O-]>>C[C@H]1NC(=O)C2=C(OCC[C@H]([NH3+])C(=O)[O-])/C=C(O)/C(Cl)=C\21.CC(=O)[O-]
Status: approved, chemically balanced.

Enzymes curated in Swiss-Prot (1 proteins, 1 organisms):
- Aspergillus avenaceus: aveG, Cystathionine gamma-synthase-like protein aveG (A0A5N6TR74; physiological direction left-to-right; experimental; PMID:40387549)

Literature: PMID:40387549
